Alkaloid biosynthesis in Camellia irrawadiensis (Burmese tea)

Class: Alkaloid biosynthesis

Member: 7-methylxanthine methyltransferase ICS1, gene ICS1, UniProt Q2HXL9, EC 2.1.1.159
  1,7-dimethylxanthine + S-adenosyl-L-methionine => caffeine + S-adenosyl-L-homocysteine + H(+) [RHEA:10280] PMID:16333668
  theobromine + S-adenosyl-L-methionine => caffeine + S-adenosyl-L-homocysteine + H(+) [RHEA:20944] PMID:16333668
  7-methylxanthine + S-adenosyl-L-methionine => theobromine + S-adenosyl-L-homocysteine + H(+) [RHEA:24604] PMID:16333668
  Cofactors: Mg(2+)
  Function: Involved in the biosynthesis of caffeine (PubMed:16333668). Catalyzes the conversion of 7-methylxanthine (7mX) to theobromine, to some extent, able to convert paraxanthine to caffeine and, slightly, mediates the conversion of theobromine to caffeine (PubMed:16333668).
  Evidence for the pathway: experimental (PMID:16333668)
